Category: Cataract, Central Saccular, With Sutural Opacities
Organism: Homo sapiens
Source: DisGeNet, disease

Members (6):
- BFSP2, CRYBA1, CRYBB2, CRYGS, GJA8, MIP